Curated chemical-gene interactions, Comparative Toxicogenomics Database
Organism: Homo sapiens

Effects on cell and tissue processes:
- the compound results in increased DNA modification, in HEK293 Cells (PMID 28531304)
- POLI protein affects the reaction [the compound results in increased DNA modification], in HEK293 Cells (PMID 28531304)
- the compound results in decreased DNA replication, in HEK293 Cells (PMID 28531304)
- the compound results in decreased translesion synthesis, in HEK293 Cells (PMID 28531304)
- POLK protein affects the reaction [the compound results in decreased translesion synthesis], in HEK293 Cells (PMID 28531304)
- REV3L protein affects the reaction [the compound results in decreased translesion synthesis], in HEK293 Cells (PMID 28531304)

Compound: O(6)-(carboxymethyl)-2'-deoxyguanosine (MeSH C107252)
